Text mining of the figure suggests these Homo sapiens genes: MSC, CD4, PSG11

Caption: a Circular illustration of cell type enrichments, with nodes sized by Z-score and color-coded by FDR. b Scatter plot illustrating enriched functions and pathways, with the 10 most significant terms/pathways labelled. Functions are based on Gene Ontology (GO) Biological Process and Molecular Function terms, while pathways based on KEGG (Environmental Information Processing pathways). Each dot corresponds to an individual term/pathway, with the size proportional to the number of its member genes. c Forest plot illustrating enriched phylostrata (ancestors) ordered by evolutionary history. Genes first created at the ancestor ‘Amniota’ are indicated in the right panel, along with their pathway enrichments. Notably, the significance level (FDR), odds ratio, and its 95% confidence intervals (CIs; represented by lines) were calculated using one-sided Fisher’s exact test
Paper: Priority index for critical Covid-19 identifies clinically actionable targets and drugs. Zhiqiang Zhang, et al. Commun Biol. 2024;7(NA). PMC10873402, F4
Pathway figure: Enrichment analysis for leading target genes
